# Temelastine (USAN/INN)
KEGG drug D06063

## Properties
* Formula: C21H24BrN5O
* Exact mass: 441.1164
* Mol weight: 442.35

## Efficacy
* Antihistaminic, H1 receptor antagonist

## Targets
* HRH1

## Pathways of the targets
* Neuroactive ligand-receptor interaction (hsa04080)
* Inflammatory mediator regulation of TRP channels (hsa04750)

## Interactions
* Drug interaction

## Class
* Anti-allergic agent
* DG01557  Histamine receptor antagonist
* DG01482  Histamine receptor H1 antagonist

## Classification
* Drug groups > Anti-allergic agent > DG01557  Histamine receptor antagonist > DG01482  Histamine receptor H1 antagonist
* Target-based classification of drugs > G Protein-coupled receptors > Rhodopsin family > Histamine > HRH1

## Cross-references
* CAS: 86181-42-2
* PubChem: 47207721
* LigandBox: D06063
* NIKKAJI: J23.727B
